IGSF6 (Homo sapiens): relations recorded in Comparative Toxicogenomics Database

IGSF6 is affected by Arsenic [PMID 18414638]; Arsenic Trioxide [PMID 19128835]; Lactic Acid [PMID 30851411]; Resveratrol [PMID 23557933]; S-(1,2-dichlorovinyl)-L-cysteine [PMID 35811015]; all-trans-retinoic acid [PMID 33167477]; benzo[a]pyrene [PMID 20064835, 22316170]; bisphenol A [PMID 31601247]; cadmium atom [PMID 35301059]; fulvestrant [PMID 31601247]; lipopolysaccharide [PMID 35811015]; methyl methanesulfonate [PMID 23649840]; nickel atom [PMID 23195993, 24768652, 25583101]; ozone [PMID 35430440]; paracetamol [PMID 22230336, 33387578]; testosterone undecanoate [PMID 19074003].